Enzyme: C7-cyclitol 7-kinase
EC 2.7.1.214
Class: Transferases > Transferring phosphorus-containing groups > Phosphotransferases with an alcohol group as acceptor
Systematic name: ATP:C7-cyclitol 7-phosphotransferase
Also called: valC (gene name); vldC (gene name)

Reaction
  (1) ATP + valienone = ADP + valienone 7-phosphate
  (2) ATP + validone = ADP + validone 7-phosphate

Reactions in KEGG
  Valienone + ATP <=> Valienone 7-phosphate + ADP (R11234)
  ATP + Validone <=> ADP + Validone 7-phosphate (R11406)

Substrates
  ATP; valienone; validone

Products
  ADP; valienone 7-phosphate; validone 7-phosphate

Pathways
  Acarbose and validamycin biosynthesis (map00525)
  Metabolic pathways (map01100)
  Biosynthesis of secondary metabolites (map01110)

Comment
  The enzyme, characterized from the bacterium Streptomyces hygroscopicus var. jinggangensis, is involved in the biosynthesis of the antifungal agent validamycin A.

Orthologs
  C7-cyclitol 7-kinase (valC, K20433)

History
  EC 2.7.1.214 created 2016

References
  Minagawa K et al. ValC, a new type of C7-Cyclitol kinase involved in the biosynthesis of the antifungal agent validamycin A. Chembiochem 8:632-41 (2007) PMID:17335096
